# VPS33, Vps33p (Saccharomyces cerevisiae S288c)

Lipid-related gene in the LIPID MAPS Proteome Database (LMP007164). Gene ID 851112. UniProt P20795.

Synonyms: CLS14; MET27; PEP14; SLP1; VAM5; VPL25; VPT33
Function: Essential for vacuolar biogenesis, maturation and function. Involved in the sorting of vacuolar proteins from the Golgi apparatus and their targeting to the vacuole. Acts as component of the HOPS complex that acts during the docking stage of vacuole fusion. HOPS is an effector for the vacuolar Rab GTPase YPT7 and is required for vacuolar SNARE complex assembly. It remains bound to SNARE complexes after vacuole fusion
Function: Essential for vacuolar biogenesis, maturation and function. Involved in the sorting of vacuolar proteins from the Golgi apparatus and their targeting to the vacuole. Acts as component of the HOPS complex that acts during the docking stage of vacuole fusion. HOPS is an effector for the vacuolar Rab GTPase YPT7 and is required for vacuolar SNARE complex assembly. It remains bound to SNARE complexes after vacuole fusion. {ECO:0000269 PubMed:16601699}.
Similarity: Belongs to the STXBP/unc-18/SEC1 family
Similarity: Belongs to the STXBP/unc-18/SEC1 family. {ECO:0000305}.
Subcellular Location: Vacuole.
Subunit: Component of the HOPS complex which is composed of PEP5, VPS16, PEP3, VPS33, VPS39 and VPS41. HOPS associates with phosphoinositides and the PX domain of VAM7. Interacts with IVY1 and VAM7. {ECO:0000269 PubMed:12553664, ECO:0000269 PubMed:16601699}.
Domains: Sec-1-like_dom2; Sec1-like; VPS33